Relations of Homo sapiens ALAD in Comparative Toxicogenomics Database, through Pathway Commons
Pathway Commons computed the links between genes from records about chemicals. Many just mean that two genes share a chemical or a treatment in the cited papers.

ALAD changes the state of A2M [PMID 16341691, 19515364, 20510440, 23896426, 30025905, 30081045]; ABLIM1 [PMID 16341691, 19515364, 20510440, 28903495, 30025905, 30081045]; ACP1 [PMID 16341691, 19515364, 20510440, 28903495, 30025905, 30081045]; ADCYAP1R1 [PMID 16341691, 19515364, 20510440, 28903495, 30025905, 30081045]; ADD1 [PMID 16341691, 19515364, 20510440, 28903495, 30025905, 30081045]; ADGRB2 [PMID 16341691, 19515364, 20510440, 28903495, 30025905, 30081045]; ADGRL1 [PMID 16341691, 19515364, 20510440, 28903495, 30025905, 30081045]; AFF4 [PMID 16341691, 19515364, 20510440, 28903495, 30025905, 30081045]; AGPAT5 [PMID 16341691, 19515364, 20510440, 28903495, 30025905, 30081045]; AGT [PMID 16341691, 19515364, 20510440, 23896426, 30025905, 30081045]; AGTPBP1 [PMID 16341691, 19515364, 20510440, 28903495, 30025905, 30081045]; AKR1C1 [PMID 16341691, 19515364, 20510440, 28903495, 30025905, 30081045]; AKR1C2 [PMID 16341691, 19515364, 20510440, 28903495, 30025905, 30081045]; ALB [PMID 16341691, 19515364, 20510440, 23896426, 30025905, 30081045]; ALCAM [PMID 16341691, 19515364, 20510440, 28903495, 30025905, 30081045]; AMN1 [PMID 16341691, 19515364, 20510440, 28903495, 30025905, 30081045]; ANK2 [PMID 16341691, 19515364, 20510440, 28903495, 30025905, 30081045]; ANK3 [PMID 16341691, 19515364, 20510440, 28903495, 30025905, 30081045]; ANKRD12 [PMID 16341691, 19515364, 20510440, 28903495, 30025905, 30081045]; ANXA2 [PMID 16341691, 19515364, 20510440, 23896426, 30025905, 30081045]; AP2A1 [PMID 16341691, 19515364, 20510440, 28903495, 30025905, 30081045]; AP2B1 [PMID 16341691, 19515364, 20510440, 28903495, 30025905, 30081045]; APBA2 [PMID 16341691, 19515364, 20510440, 28903495, 30025905, 30081045]; APCS [PMID 16341691, 19515364, 20510440, 23896426, 30025905, 30081045]; APLP2 [PMID 16341691, 19515364, 20510440, 28903495, 30025905, 30081045].
ALAD changes the state of APOA1 [PMID 16341691, 19515364, 20510440, 23896426, 30025905, 30081045]; APOA2 [PMID 16341691, 19515364, 20510440, 23896426, 30025905, 30081045]; APP [PMID 12182891, 16341691, 19515364, 20510440, 25673500, 25728017 and 4 more]; ARHGAP1 [PMID 16341691, 19515364, 20510440, 28903495, 30025905, 30081045]; ARHGEF12 [PMID 16341691, 19515364, 20510440, 28903495, 30025905, 30081045]; ARL1 [PMID 16341691, 19515364, 20510440, 28903495, 30025905, 30081045]; ARL5A [PMID 16341691, 19515364, 20510440, 28903495, 30025905, 30081045]; ARMC8 [PMID 16341691, 19515364, 20510440, 28903495, 30025905, 30081045]; ATF2 [PMID 16341691, 19515364, 20510440, 28903495, 30025905, 30081045]; ATP2B4 [PMID 16341691, 19515364, 20510440, 28903495, 30025905, 30081045]; ATP5F1C [PMID 16341691, 19515364, 20510440, 28903495, 30025905, 30081045]; ATXN2 [PMID 16341691, 19515364, 20510440, 28903495, 30025905, 30081045]; AUTS2 [PMID 16341691, 19515364, 20510440, 28903495, 30025905, 30081045]; AZGP1 [PMID 16341691, 19515364, 20510440, 23896426, 30025905, 30081045]; B3GALNT1 [PMID 16341691, 19515364, 20510440, 28903495, 30025905, 30081045]; BAG6 [PMID 16341691, 19515364, 20510440, 28903495, 30025905, 30081045]; BBX [PMID 16341691, 19515364, 20510440, 28903495, 30025905, 30081045]; BCORL1 [PMID 16341691, 19515364, 20510440, 28903495, 30025905, 30081045]; BGLAP [PMID 16341691, 19515364, 20510440, 30025905, 30081045, 31756223]; BID [PMID 16051694, 25963508]; BLOC1S6 [PMID 16341691, 19515364, 20510440, 28903495, 30025905, 30081045]; BTBD10 [PMID 16341691, 19515364, 20510440, 28903495, 30025905, 30081045]; BTBD8 [PMID 16341691, 19515364, 20510440, 28903495, 30025905, 30081045]; C3 [PMID 16341691, 19515364, 20510440, 23896426, 30025905, 30081045]; CABYR [PMID 16341691, 19515364, 20510440, 28903495, 30025905, 30081045].
ALAD changes the state of CACHD1 [PMID 16341691, 19515364, 20510440, 28903495, 30025905, 30081045]; CADM3 [PMID 16341691, 19515364, 20510440, 28903495, 30025905, 30081045]; CADPS [PMID 16341691, 19515364, 20510440, 28903495, 30025905, 30081045]; CALML5 [PMID 16341691, 19515364, 20510440, 23896426, 30025905, 30081045]; CAMK2D [PMID 16341691, 19515364, 20510440, 28903495, 30025905, 30081045]; CAMK2G [PMID 16341691, 19515364, 20510440, 28903495, 30025905, 30081045]; CAMLG [PMID 16341691, 19515364, 20510440, 28903495, 30025905, 30081045]; CASP1 [PMID 25963508, 36858639]; CASP14 [PMID 16341691, 19515364, 20510440, 23896426, 30025905, 30081045]; CASP3 [PMID 16051694, 16341691, 19515364, 20510440, 25728017, 25963508 and 9 more]; CASP9 [PMID 16341691, 19515364, 20510440, 25728017, 29115570, 30025905 and 1 more]; CBLB [PMID 16341691, 19515364, 20510440, 28903495, 30025905, 30081045]; CCSER2 [PMID 16341691, 19515364, 20510440, 28903495, 30025905, 30081045]; CD200 [PMID 16341691, 19515364, 20510440, 28903495, 30025905, 30081045]; CDC16 [PMID 16341691, 19515364, 20510440, 28903495, 30025905, 30081045]; CEP57 [PMID 16341691, 19515364, 20510440, 28903495, 30025905, 30081045]; CHD3 [PMID 16341691, 19515364, 20510440, 28903495, 30025905, 30081045]; CHID1 [PMID 16341691, 19515364, 20510440, 28903495, 30025905, 30081045]; CHL1 [PMID 16341691, 19515364, 20510440, 28903495, 30025905, 30081045]; CHMP3 [PMID 16341691, 19515364, 20510440, 28903495, 30025905, 30081045]; CHST11 [PMID 16341691, 19515364, 20510440, 28903495, 30025905, 30081045]; CLASP2 [PMID 16341691, 19515364, 20510440, 28903495, 30025905, 30081045]; CLIP2 [PMID 16341691, 19515364, 20510440, 28903495, 30025905, 30081045]; CLSTN1 [PMID 16341691, 19515364, 20510440, 28903495, 30025905, 30081045]; CLTA [PMID 16341691, 19515364, 20510440, 28903495, 30025905, 30081045].
ALAD changes the state of CMC2 [PMID 16341691, 19515364, 20510440, 28903495, 30025905, 30081045]; COA8 [PMID 16341691, 19515364, 20510440, 28903495, 30025905, 30081045]; COX20 [PMID 16341691, 19515364, 20510440, 28903495, 30025905, 30081045]; CP [PMID 15703452, 16341691, 19515364, 20510440, 23896426, 30025905 and 1 more]; CRACD [PMID 16341691, 19515364, 20510440, 28903495, 30025905, 30081045]; CRELD1 [PMID 16341691, 19515364, 20510440, 28903495, 30025905, 30081045]; CSTA [PMID 16341691, 19515364, 20510440, 23896426, 30025905, 30081045]; CTNND1 [PMID 16341691, 19515364, 20510440, 28903495, 30025905, 30081045]; DAAM1 [PMID 16341691, 19515364, 20510440, 28903495, 30025905, 30081045]; DAPK1 [PMID 16341691, 19515364, 20510440, 28903495, 30025905, 30081045]; DCD [PMID 16341691, 19515364, 20510440, 23896426, 30025905, 30081045]; DENND5A [PMID 16341691, 19515364, 20510440, 28903495, 30025905, 30081045]; DERL1 [PMID 16341691, 19515364, 20510440, 28903495, 30025905, 30081045]; DGUOK [PMID 16341691, 19515364, 20510440, 28903495, 30025905, 30081045]; DMAC2 [PMID 16341691, 19515364, 20510440, 28903495, 30025905, 30081045]; DMD [PMID 16341691, 19515364, 20510440, 28903495, 30025905, 30081045]; DMTN [PMID 16341691, 19515364, 20510440, 28903495, 30025905, 30081045]; DNAAF9 [PMID 16341691, 19515364, 20510440, 28903495, 30025905, 30081045]; DSG1 [PMID 16341691, 19515364, 20510440, 23896426, 30025905, 30081045]; DSP [PMID 16341691, 19515364, 20510440, 23896426, 30025905, 30081045]; DST [PMID 16341691, 19515364, 20510440, 28903495, 30025905, 30081045]; EBF3 [PMID 16341691, 19515364, 20510440, 28903495, 30025905, 30081045]; EEF1D [PMID 16341691, 19515364, 20510440, 28903495, 30025905, 30081045]; EGLN1 [PMID 16341691, 19515364, 20510440, 28903495, 30025905, 30081045]; EHBP1 [PMID 16341691, 19515364, 20510440, 28903495, 30025905, 30081045].
ALAD changes the state of ELAVL2 [PMID 16341691, 19515364, 20510440, 28903495, 30025905, 30081045]; ELOC [PMID 16341691, 19515364, 20510440, 28903495, 30025905, 30081045]; EPB41 [PMID 16341691, 19515364, 20510440, 28903495, 30025905, 30081045]; EPB41L3 [PMID 16341691, 19515364, 20510440, 28903495, 30025905, 30081045]; EPS15L1 [PMID 16341691, 19515364, 20510440, 28903495, 30025905, 30081045]; EXOC7 [PMID 16341691, 19515364, 20510440, 28903495, 30025905, 30081045]; F2 [PMID 16341691, 19515364, 20510440, 23896426, 30025905, 30081045]; FABP5 [PMID 16341691, 19515364, 20510440, 23896426, 30025905, 30081045]; FAM131A [PMID 16341691, 19515364, 20510440, 28903495, 30025905, 30081045]; FAM171B [PMID 16341691, 19515364, 20510440, 28903495, 30025905, 30081045]; FAS [PMID 16039944, 25728017]; FCHSD2 [PMID 16341691, 19515364, 20510440, 28903495, 30025905, 30081045]; FER [PMID 16341691, 19515364, 20510440, 28903495, 30025905, 30081045]; FGFR1OP2 [PMID 16341691, 19515364, 20510440, 28903495, 30025905, 30081045]; FHL1 [PMID 16341691, 19515364, 20510440, 28903495, 30025905, 30081045]; FHOD3 [PMID 16341691, 19515364, 20510440, 28903495, 30025905, 30081045]; FLNA [PMID 16341691, 19515364, 20510440, 28903495, 30025905, 30081045]; FLOT2 [PMID 16341691, 19515364, 20510440, 28903495, 30025905, 30081045]; FLVCR1 [PMID 16341691, 19515364, 20510440, 28903495, 30025905, 30081045]; FNBP1L [PMID 16341691, 19515364, 20510440, 28903495, 30025905, 30081045]; FNTA [PMID 16341691, 19515364, 20510440, 28903495, 30025905, 30081045]; G3BP2 [PMID 16341691, 19515364, 20510440, 28903495, 30025905, 30081045]; GAPDH [PMID 16341691, 19515364, 20510440, 23896426, 30025905, 30081045]; GC [PMID 16341691, 19515364, 20510440, 23896426, 30025905, 30081045]; GMFB [PMID 16341691, 19515364, 20510440, 28903495, 30025905, 30081045].
ALAD changes the state of GNAS [PMID 16341691, 19515364, 20510440, 28903495, 30025905, 30081045]; GOLGA4 [PMID 16341691, 19515364, 20510440, 28903495, 30025905, 30081045]; GPM6B [PMID 16341691, 19515364, 20510440, 28903495, 30025905, 30081045]; GRIA1 [PMID 16341691, 19515364, 20510440, 28903495, 30025905, 30081045]; GSDMD [PMID 25963508, 36858639]; GSK3B [PMID 16341691, 19515364, 20510440, 28903495, 30025905, 30081045]; GSTA4 [PMID 16341691, 19515364, 20510440, 28903495, 30025905, 30081045]; HBB [PMID 16341691, 19515364, 20510440, 23896426, 30025905, 30081045]; HGSNAT [PMID 16341691, 19515364, 20510440, 28903495, 30025905, 30081045]; HIKESHI [PMID 16341691, 19515364, 20510440, 28903495, 30025905, 30081045]; HMGCS1 [PMID 16341691, 19515364, 20510440, 28903495, 30025905, 30081045]; HMOX1 [PMID 17244614, 25728017]; HNRNPC [PMID 16341691, 19515364, 20510440, 28903495, 30025905, 30081045]; HNRNPD [PMID 16341691, 19515364, 20510440, 28903495, 30025905, 30081045]; HNRNPM [PMID 16341691, 19515364, 20510440, 28903495, 30025905, 30081045]; HNRNPR [PMID 16341691, 19515364, 20510440, 28903495, 30025905, 30081045]; HP [PMID 16341691, 19515364, 20510440, 23896426, 30025905, 30081045]; HPX [PMID 16341691, 19515364, 20510440, 23896426, 30025905, 30081045]; HRAS [PMID 16341691, 19515364, 20510440, 28903495, 30025905, 30081045]; HRG [PMID 16341691, 19515364, 20510440, 23896426, 30025905, 30081045]; HRNR [PMID 16341691, 19515364, 20510440, 23896426, 30025905, 30081045]; HSF1 [PMID 17244614, 25728017]; HSPA1A [PMID 17244614, 25728017]; HSPH1 [PMID 16341691, 19515364, 20510440, 28903495, 30025905, 30081045]; IARS1 [PMID 16341691, 19515364, 20510440, 28903495, 30025905, 30081045].
ALAD changes the state of IDI1 [PMID 16341691, 19515364, 20510440, 28903495, 30025905, 30081045]; IGF2BP2 [PMID 16341691, 19515364, 20510440, 28903495, 30025905, 30081045]; IGH [PMID 16341691, 19515364, 20510440, 23896426, 30025905, 30081045]; IGHA1 [PMID 16341691, 19515364, 20510440, 23896426, 30025905, 30081045]; IGHG4 [PMID 16341691, 19515364, 20510440, 23896426, 30025905, 30081045]; IGHM [PMID 16341691, 19515364, 20510440, 23896426, 30025905, 30081045]; IGKV3-20 [PMID 16341691, 19515364, 20510440, 23896426, 30025905, 30081045]; IGKV3D-15 [PMID 16341691, 19515364, 20510440, 23896426, 30025905, 30081045]; IL1B [PMID 20600710, 25728017]; IL6 [PMID 7524564, 15345140, 16462769, 18006204, 19019021, 19183270 and 20 more]; INIP [PMID 16341691, 19515364, 20510440, 28903495, 30025905, 30081045]; INPP4A [PMID 16341691, 19515364, 20510440, 28903495, 30025905, 30081045]; ISCU [PMID 16341691, 19515364, 20510440, 28903495, 30025905, 30081045]; ITIH4 [PMID 16341691, 19515364, 20510440, 23896426, 30025905, 30081045]; JCHAIN [PMID 16341691, 19515364, 20510440, 23896426, 30025905, 30081045]; JUP [PMID 16341691, 19515364, 20510440, 23896426, 30025905, 30081045]; KDM1A [PMID 16341691, 19515364, 20510440, 28903495, 30025905, 30081045]; KHDRBS3 [PMID 16341691, 19515364, 20510440, 28903495, 30025905, 30081045]; KIAA1191 [PMID 16341691, 19515364, 20510440, 28903495, 30025905, 30081045]; KIDINS220 [PMID 16341691, 19515364, 20510440, 28903495, 30025905, 30081045]; KIF21A [PMID 16341691, 19515364, 20510440, 28903495, 30025905, 30081045]; KIF2A [PMID 16341691, 19515364, 20510440, 28903495, 30025905, 30081045]; KIF5C [PMID 16341691, 19515364, 20510440, 28903495, 30025905, 30081045]; KMT2E [PMID 16341691, 19515364, 20510440, 28903495, 30025905, 30081045]; KMT5B [PMID 16341691, 19515364, 20510440, 28903495, 30025905, 30081045].
ALAD changes the state of KNG1 [PMID 16341691, 19515364, 20510440, 23896426, 30025905, 30081045]; KRT1 [PMID 16341691, 19515364, 20510440, 23896426, 30025905, 30081045]; KRT10 [PMID 16341691, 19515364, 20510440, 23896426, 30025905, 30081045]; KRT14 [PMID 16341691, 19515364, 20510440, 23896426, 30025905, 30081045]; KRT15 [PMID 16341691, 19515364, 20510440, 23896426, 30025905, 30081045]; KRT16 [PMID 16341691, 19515364, 20510440, 23896426, 30025905, 30081045]; KRT17 [PMID 16341691, 19515364, 20510440, 23896426, 30025905, 30081045]; KRT2 [PMID 16341691, 19515364, 20510440, 23896426, 30025905, 30081045]; KRT5 [PMID 16341691, 19515364, 20510440, 23896426, 30025905, 30081045]; KRT6B [PMID 16341691, 19515364, 20510440, 23896426, 30025905, 30081045]; KRT6C [PMID 16341691, 19515364, 20510440, 23896426, 30025905, 30081045]; KRT9 [PMID 16341691, 19515364, 20510440, 23896426, 30025905, 30081045]; KYAT3 [PMID 16341691, 19515364, 20510440, 28903495, 30025905, 30081045]; LCORL [PMID 16341691, 19515364, 20510440, 28903495, 30025905, 30081045]; LHPP [PMID 16341691, 19515364, 20510440, 28903495, 30025905, 30081045]; LIFR [PMID 16341691, 19515364, 20510440, 28903495, 30025905, 30081045]; LIMCH1 [PMID 16341691, 19515364, 20510440, 28903495, 30025905, 30081045]; LRRC27 [PMID 16341691, 19515364, 20510440, 28903495, 30025905, 30081045]; LRRFIP2 [PMID 16341691, 19515364, 20510440, 28903495, 30025905, 30081045]; LRRN3 [PMID 16341691, 19515364, 20510440, 28903495, 30025905, 30081045]; LSS [PMID 16341691, 19515364, 20510440, 28903495, 30025905, 30081045]; MACIR [PMID 16341691, 19515364, 20510440, 28903495, 30025905, 30081045]; MAGI1 [PMID 16341691, 19515364, 20510440, 28903495, 30025905, 30081045]; MAP4 [PMID 16341691, 19515364, 20510440, 28903495, 30025905, 30081045]; MAP4K4 [PMID 16341691, 19515364, 20510440, 28903495, 30025905, 30081045].
ALAD changes the state of MARCHF7 [PMID 16341691, 19515364, 20510440, 28903495, 30025905, 30081045]; MARK3 [PMID 16341691, 19515364, 20510440, 28903495, 30025905, 30081045]; MARK4 [PMID 16341691, 19515364, 20510440, 28903495, 30025905, 30081045]; MAST1 [PMID 16341691, 19515364, 20510440, 28903495, 30025905, 30081045]; MATR3 [PMID 16341691, 19515364, 20510440, 28903495, 30025905, 30081045]; MAZ [PMID 16341691, 19515364, 20510440, 28903495, 30025905, 30081045]; MECP2 [PMID 16341691, 19515364, 20510440, 28903495, 30025905, 30081045]; MED10 [PMID 16341691, 19515364, 20510440, 28903495, 30025905, 30081045]; MED31 [PMID 16341691, 19515364, 20510440, 28903495, 30025905, 30081045]; MEGF8 [PMID 16341691, 19515364, 20510440, 28903495, 30025905, 30081045]; METTL26 [PMID 16341691, 19515364, 20510440, 28903495, 30025905, 30081045]; METTL5 [PMID 16341691, 19515364, 20510440, 28903495, 30025905, 30081045]; MFF [PMID 16341691, 19515364, 20510440, 28903495, 30025905, 30081045]; MIR9-1HG [PMID 16341691, 19515364, 20510440, 28903495, 30025905, 30081045]; MLH1 [PMID 16341691, 19515364, 20510440, 28903495, 30025905, 30081045]; MME [PMID 16341691, 19515364, 20510440, 25673500, 25728017, 30025905 and 1 more]; MMP24 [PMID 16341691, 19515364, 20510440, 28903495, 30025905, 30081045]; MOB4 [PMID 16341691, 19515364, 20510440, 28903495, 30025905, 30081045]; MRPS11 [PMID 16341691, 19515364, 20510440, 28903495, 30025905, 30081045]; MRPS18C [PMID 16341691, 19515364, 20510440, 28903495, 30025905, 30081045]; MSI1 [PMID 16341691, 19515364, 20510440, 28903495, 30025905, 30081045]; MSL1 [PMID 16341691, 19515364, 20510440, 28903495, 30025905, 30081045]; MTA1 [PMID 16341691, 19515364, 20510440, 28903495, 30025905, 30081045]; MTDH [PMID 16341691, 19515364, 20510440, 28903495, 30025905, 30081045]; MTIF3 [PMID 16341691, 19515364, 20510440, 28903495, 30025905, 30081045].
ALAD changes the state of MXRA7 [PMID 16341691, 19515364, 20510440, 28903495, 30025905, 30081045]; MYL6 [PMID 16341691, 19515364, 20510440, 28903495, 30025905, 30081045]; NAT1 [PMID 20591428, 25728017]; NCDN [PMID 16341691, 19515364, 20510440, 28903495, 30025905, 30081045]; NCF1 [PMID 19608869, 25963508]; NCKAP1 [PMID 16341691, 19515364, 20510440, 28903495, 30025905, 30081045]; NCOA1 [PMID 16341691, 19515364, 20510440, 28903495, 30025905, 30081045]; NEDD4L [PMID 16341691, 19515364, 20510440, 28903495, 30025905, 30081045]; NENF [PMID 16341691, 19515364, 20510440, 28903495, 30025905, 30081045]; NEO1 [PMID 16341691, 19515364, 20510440, 28903495, 30025905, 30081045]; NEPRO [PMID 16341691, 19515364, 20510440, 28903495, 30025905, 30081045]; NLGN2 [PMID 16341691, 19515364, 20510440, 28903495, 30025905, 30081045]; NLGN3 [PMID 16341691, 19515364, 20510440, 28903495, 30025905, 30081045]; NOVA1 [PMID 16341691, 19515364, 20510440, 28903495, 30025905, 30081045]; NPR2 [PMID 16341691, 19515364, 20510440, 28903495, 30025905, 30081045]; NRCAM [PMID 16341691, 19515364, 20510440, 28903495, 30025905, 30081045]; NREP [PMID 16341691, 19515364, 20510440, 28903495, 30025905, 30081045]; NRXN1 [PMID 16341691, 19515364, 20510440, 28903495, 30025905, 30081045]; NRXN2 [PMID 16341691, 19515364, 20510440, 28903495, 30025905, 30081045]; NRXN3 [PMID 16341691, 19515364, 20510440, 28903495, 30025905, 30081045]; NT5C2 [PMID 16341691, 19515364, 20510440, 28903495, 30025905, 30081045]; NTRK2 [PMID 16341691, 19515364, 20510440, 28903495, 30025905, 30081045]; OCRL [PMID 16341691, 19515364, 20510440, 28903495, 30025905, 30081045]; OLA1 [PMID 16341691, 19515364, 20510440, 28903495, 30025905, 30081045]; ORC4 [PMID 16341691, 19515364, 20510440, 28903495, 30025905, 30081045].
ALAD changes the state of ORM1 [PMID 16341691, 19515364, 20510440, 23896426, 30025905, 30081045]; ORM2 [PMID 16341691, 19515364, 20510440, 23896426, 30025905, 30081045]; OS9 [PMID 16341691, 19515364, 20510440, 28903495, 30025905, 30081045]; OSBPL9 [PMID 16341691, 19515364, 20510440, 28903495, 30025905, 30081045]; OXR1 [PMID 16341691, 19515364, 20510440, 28903495, 30025905, 30081045]; PAFAH1B1 [PMID 16341691, 19515364, 20510440, 28903495, 30025905, 30081045]; PAPOLA [PMID 16341691, 19515364, 20510440, 28903495, 30025905, 30081045]; PAQR3 [PMID 16341691, 19515364, 20510440, 28903495, 30025905, 30081045]; PARK7 [PMID 23792957, 25728017]; PARP1 [PMID 16341691, 19515364, 20510440, 25728017, 29115570, 30025905 and 1 more]; PCM1 [PMID 16341691, 19515364, 20510440, 28903495, 30025905, 30081045]; PDCD4 [PMID 16341691, 19515364, 20510440, 28903495, 30025905, 30081045]; PDE9A [PMID 16341691, 19515364, 20510440, 28903495, 30025905, 30081045]; PI4KB [PMID 16341691, 19515364, 20510440, 28903495, 30025905, 30081045]; PIGX [PMID 16341691, 19515364, 20510440, 28903495, 30025905, 30081045]; PIP [PMID 16341691, 19515364, 20510440, 23896426, 30025905, 30081045]; PITHD1 [PMID 16341691, 19515364, 20510440, 28903495, 30025905, 30081045]; PKIA [PMID 16341691, 19515364, 20510440, 28903495, 30025905, 30081045]; PLGRKT [PMID 16341691, 19515364, 20510440, 28903495, 30025905, 30081045]; PLXNB2 [PMID 16341691, 19515364, 20510440, 28903495, 30025905, 30081045]; PNISR [PMID 16341691, 19515364, 20510440, 28903495, 30025905, 30081045]; POLDIP3 [PMID 16341691, 19515364, 20510440, 28903495, 30025905, 30081045]; POSTN [PMID 16341691, 19515364, 20510440, 28903495, 30025905, 30081045]; PPP2R3C [PMID 16341691, 19515364, 20510440, 28903495, 30025905, 30081045]; PPP2R5C [PMID 16341691, 19515364, 20510440, 28903495, 30025905, 30081045].
ALAD changes the state of PPP6C [PMID 16341691, 19515364, 20510440, 28903495, 30025905, 30081045]; PREPL [PMID 16341691, 19515364, 20510440, 28903495, 30025905, 30081045]; PRL [PMID 16341691, 19515364, 20510440, 30025905, 30081045, 32004626]; PRMT9 [PMID 16341691, 19515364, 20510440, 28903495, 30025905, 30081045]; PSMA5 [PMID 16341691, 19515364, 20510440, 28903495, 30025905, 30081045]; PSMB7 [PMID 16341691, 19515364, 20510440, 28903495, 30025905, 30081045]; PSMD13 [PMID 16341691, 19515364, 20510440, 28903495, 30025905, 30081045]; PTK2 [PMID 16051694, 16341691, 16823075, 19515364, 20510440, 25003661 and 8 more]; PTPMT1 [PMID 16341691, 19515364, 20510440, 28903495, 30025905, 30081045]; PTPRF [PMID 16341691, 19515364, 20510440, 28903495, 30025905, 30081045]; PTS [PMID 16341691, 19515364, 20510440, 28903495, 30025905, 30081045]; PUF60 [PMID 16341691, 19515364, 20510440, 28903495, 30025905, 30081045]; PZP [PMID 16341691, 19515364, 20510440, 23896426, 30025905, 30081045]; R3HDM2 [PMID 16341691, 19515364, 20510440, 28903495, 30025905, 30081045]; RAB1A [PMID 16341691, 19515364, 20510440, 28903495, 30025905, 30081045]; RAB30 [PMID 16341691, 19515364, 20510440, 28903495, 30025905, 30081045]; RAB3GAP1 [PMID 16341691, 19515364, 20510440, 28903495, 30025905, 30081045]; RAD23B [PMID 16341691, 19515364, 20510440, 28903495, 30025905, 30081045]; RALGDS [PMID 16341691, 19515364, 20510440, 28903495, 30025905, 30081045]; RALGPS1 [PMID 16341691, 19515364, 20510440, 28903495, 30025905, 30081045]; RAN [PMID 16341691, 19515364, 20510440, 28903495, 30025905, 30081045]; RAP1B [PMID 16341691, 19515364, 20510440, 28903495, 30025905, 30081045]; RBM12 [PMID 16341691, 19515364, 20510440, 28903495, 30025905, 30081045]; RBM26 [PMID 16341691, 19515364, 20510440, 28903495, 30025905, 30081045]; RBM5 [PMID 16341691, 19515364, 20510440, 28903495, 30025905, 30081045].
ALAD changes the state of RBM6 [PMID 16341691, 19515364, 20510440, 28903495, 30025905, 30081045]; RFX3 [PMID 16341691, 19515364, 20510440, 28903495, 30025905, 30081045]; RLIG1 [PMID 16341691, 19515364, 20510440, 28903495, 30025905, 30081045]; RNF146 [PMID 16341691, 19515364, 20510440, 28903495, 30025905, 30081045]; RNF38 [PMID 16341691, 19515364, 20510440, 28903495, 30025905, 30081045]; RNMT [PMID 16341691, 19515364, 20510440, 28903495, 30025905, 30081045]; RPRD2 [PMID 16341691, 19515364, 20510440, 28903495, 30025905, 30081045]; RPS6KA2 [PMID 16341691, 19515364, 20510440, 28903495, 30025905, 30081045]; RPS6KL1 [PMID 16341691, 19515364, 20510440, 28903495, 30025905, 30081045]; RSPRY1 [PMID 16341691, 19515364, 20510440, 28903495, 30025905, 30081045]; RTN4 [PMID 16341691, 19515364, 20510440, 28903495, 30025905, 30081045]; RUFY1 [PMID 16341691, 19515364, 20510440, 28903495, 30025905, 30081045]; RUNX1T1 [PMID 16341691, 19515364, 20510440, 28903495, 30025905, 30081045]; S100A9 [PMID 16341691, 19515364, 20510440, 23896426, 30025905, 30081045]; S100B [PMID 25728017, 30076900]; SAP30BP [PMID 16341691, 19515364, 20510440, 28903495, 30025905, 30081045]; SAT2 [PMID 16341691, 19515364, 20510440, 28903495, 30025905, 30081045]; SBF1 [PMID 16341691, 19515364, 20510440, 28903495, 30025905, 30081045]; SCG3 [PMID 16341691, 19515364, 20510440, 28903495, 30025905, 30081045]; SDHC [PMID 16341691, 19515364, 20510440, 28903495, 30025905, 30081045]; SEC31A [PMID 16341691, 19515364, 20510440, 28903495, 30025905, 30081045]; SELENOP [PMID 16341691, 16451871, 19515364, 20510440, 23896426, 25728017 and 2 more]; SEMA6A [PMID 16341691, 19515364, 20510440, 28903495, 30025905, 30081045]; SERPINA1 [PMID 16341691, 19515364, 20510440, 23896426, 30025905, 30081045]; SERPINA3 [PMID 16341691, 19515364, 20510440, 23896426, 30025905, 30081045].
ALAD changes the state of SERPINB3 [PMID 16341691, 19515364, 20510440, 23896426, 30025905, 30081045]; SEZ6L [PMID 16341691, 19515364, 20510440, 28903495, 30025905, 30081045]; SFXN1 [PMID 16341691, 19515364, 20510440, 28903495, 30025905, 30081045]; SH3KBP1 [PMID 16341691, 19515364, 20510440, 28903495, 30025905, 30081045]; SHC3 [PMID 16341691, 19515364, 20510440, 28903495, 30025905, 30081045]; SHKBP1 [PMID 16341691, 19515364, 20510440, 28903495, 30025905, 30081045]; SKA2 [PMID 16341691, 19515364, 20510440, 28903495, 30025905, 30081045]; SLC22A4 [PMID 25490951, 25728017]; SMIM7 [PMID 16341691, 19515364, 20510440, 28903495, 30025905, 30081045]; SMPD4 [PMID 16341691, 19515364, 20510440, 28903495, 30025905, 30081045]; SMR3B [PMID 16341691, 19515364, 20510440, 23896426, 30025905, 30081045]; SNAP25 [PMID 16341691, 19515364, 20510440, 28903495, 30025905, 30081045]; SNRPA1 [PMID 16341691, 19515364, 20510440, 28903495, 30025905, 30081045]; SNW1 [PMID 16341691, 19515364, 20510440, 28903495, 30025905, 30081045]; SPATS2L [PMID 16341691, 19515364, 20510440, 28903495, 30025905, 30081045]; SPTAN1 [PMID 16341691, 19515364, 20510440, 28903495, 30025905, 30081045]; SQSTM1 [PMID 16341691, 19515364, 20510440, 28903495, 30025905, 30081045]; SRC [PMID 19608869, 25963508]; SS18L1 [PMID 16341691, 19515364, 20510440, 28903495, 30025905, 30081045]; ST8SIA2 [PMID 16341691, 19515364, 20510440, 28903495, 30025905, 30081045]; STARD3NL [PMID 16341691, 19515364, 20510440, 28903495, 30025905, 30081045]; STAU2 [PMID 16341691, 19515364, 20510440, 28903495, 30025905, 30081045]; SYNE2 [PMID 16341691, 19515364, 20510440, 28903495, 30025905, 30081045]; TAC1 [PMID 16341691, 19515364, 20510440, 28903495, 30025905, 30081045]; TACC2 [PMID 16341691, 19515364, 20510440, 28903495, 30025905, 30081045].
ALAD changes the state of TAF2 [PMID 16341691, 19515364, 20510440, 28903495, 30025905, 30081045]; TAGLN3 [PMID 16341691, 19515364, 20510440, 28903495, 30025905, 30081045]; TBC1D7 [PMID 16341691, 19515364, 20510440, 28903495, 30025905, 30081045]; TCF12 [PMID 16341691, 19515364, 20510440, 28903495, 30025905, 30081045]; TCP1 [PMID 16341691, 19515364, 20510440, 28903495, 30025905, 30081045]; TERF1 [PMID 16341691, 19515364, 20510440, 28903495, 30025905, 30081045]; TF [PMID 10798623, 15703452, 16341691, 19515364, 20510440, 21792595 and 4 more]; TIA1 [PMID 16341691, 19515364, 20510440, 28903495, 30025905, 30081045]; TM7SF3 [PMID 16341691, 19515364, 20510440, 28903495, 30025905, 30081045]; TM9SF3 [PMID 16341691, 19515364, 20510440, 28903495, 30025905, 30081045]; TMEM14A [PMID 16341691, 19515364, 20510440, 28903495, 30025905, 30081045]; TMEM263 [PMID 16341691, 19515364, 20510440, 28903495, 30025905, 30081045]; TMEM9B [PMID 16341691, 19515364, 20510440, 28903495, 30025905, 30081045]; TMOD2 [PMID 16341691, 19515364, 20510440, 28903495, 30025905, 30081045]; TNF [PMID 20600710, 25728017]; TNFRSF1A [PMID 19608869, 25963508]; TNK2 [PMID 16341691, 19515364, 20510440, 28903495, 30025905, 30081045]; TPD52L2 [PMID 16341691, 19515364, 20510440, 28903495, 30025905, 30081045]; TRAK2 [PMID 16341691, 19515364, 20510440, 28903495, 30025905, 30081045]; TRAPPC12 [PMID 16341691, 19515364, 20510440, 28903495, 30025905, 30081045]; TRIM16 [PMID 16341691, 19515364, 20510440, 28903495, 30025905, 30081045]; TSC2 [PMID 16341691, 19515364, 20510440, 28903495, 30025905, 30081045]; TSG101 [PMID 16341691, 19515364, 20510440, 28903495, 30025905, 30081045]; TSPAN5 [PMID 16341691, 19515364, 20510440, 28903495, 30025905, 30081045]; TTL [PMID 16341691, 19515364, 20510440, 28903495, 30025905, 30081045].
ALAD changes the state of TXN [PMID 18321861, 25728017]; U2AF1 [PMID 16341691, 19515364, 20510440, 28903495, 30025905, 30081045]; UBE2B [PMID 16341691, 19515364, 20510440, 28903495, 30025905, 30081045]; UBE2J2 [PMID 16341691, 19515364, 20510440, 28903495, 30025905, 30081045]; UBE2K [PMID 16341691, 19515364, 20510440, 28903495, 30025905, 30081045]; UBE2Q2 [PMID 16341691, 19515364, 20510440, 28903495, 30025905, 30081045]; UBE2R2 [PMID 16341691, 19515364, 20510440, 28903495, 30025905, 30081045]; UBE2V1 [PMID 16341691, 19515364, 20510440, 28903495, 30025905, 30081045]; UBFD1 [PMID 16341691, 19515364, 20510440, 28903495, 30025905, 30081045]; UPF3A [PMID 16341691, 19515364, 20510440, 28903495, 30025905, 30081045]; UQCRB [PMID 16341691, 19515364, 20510440, 28903495, 30025905, 30081045]; USP10 [PMID 16341691, 19515364, 20510440, 28903495, 30025905, 30081045]; USP12 [PMID 16341691, 19515364, 20510440, 28903495, 30025905, 30081045]; USP32 [PMID 16341691, 19515364, 20510440, 28903495, 30025905, 30081045]; VAV2 [PMID 16341691, 19515364, 20510440, 28903495, 30025905, 30081045]; VCAN [PMID 16341691, 19515364, 20510440, 28903495, 30025905, 30081045]; VEGFA [PMID 16341691, 19515364, 20510440, 28903495, 30025905, 30081045]; WIPI2 [PMID 16341691, 19515364, 20510440, 28903495, 30025905, 30081045]; WNK1 [PMID 16341691, 19515364, 20510440, 28903495, 30025905, 30081045]; WRAP73 [PMID 16341691, 19515364, 20510440, 28903495, 30025905, 30081045]; YBX1 [PMID 16341691, 19515364, 20510440, 28903495, 30025905, 30081045]; ZC3H7A [PMID 16341691, 19515364, 20510440, 28903495, 30025905, 30081045]; ZCCHC17 [PMID 16341691, 19515364, 20510440, 28903495, 30025905, 30081045]; ZFAND1 [PMID 16341691, 19515364, 20510440, 28903495, 30025905, 30081045]; ZFAND3 [PMID 16341691, 19515364, 20510440, 28903495, 30025905, 30081045].
ALAD changes the state of ZFAND5 [PMID 16341691, 19515364, 20510440, 28903495, 30025905, 30081045]; ZFAND6 [PMID 16341691, 19515364, 20510440, 28903495, 30025905, 30081045]; ZFYVE27 [PMID 16341691, 19515364, 20510440, 28903495, 30025905, 30081045]; ZIM2 [PMID 16341691, 19515364, 20510440, 28903495, 30025905, 30081045]; ZMIZ1 [PMID 16341691, 19515364, 20510440, 28903495, 30025905, 30081045].
ALAD controls consumption of 5-aminolevulinic acid [PMID 8687997, 30025905].
ALAD controls production of Mercury [PMID 25728017]; lead(0) [PMID 16341691, 19515364, 20510440, 30025905, 30081045]; zinc protoporphyrin [PMID 25963508].
ALAD has its expression controlled by NOG [PMID 27188386].
ALAD is affected by 17beta-estradiol [PMID 20660070, 26865669, 28711546, 31614463]; 4,4'-sulfonyldiphenol [PMID 34186270]; 5-aza-2'-deoxycytidine [PMID 23300844]; 5-azacytidine [PMID 19194470]; 7,9-dihydro-1H-purine-2,6,8(3H)-trione [PMID 16263504]; Copper [PMID 19888908]; Dithiothreitol [PMID 2061546, 21360559, 21910133, 22760988]; FR900359 [PMID 37730182]; Maleic hydrazide [PMID 8687997]; N(alpha)-methyl-L-tryptophan [PMID 31054353]; Nicotine [PMID 8687997]; S-(1,2-dichlorovinyl)-L-cysteine [PMID 35811015]; Zinc deficiency [PMID 21910133]; acephate [PMID 8687997]; afimoxifene [PMID 21233418]; aflatoxin B1 [PMID 20106945, 22100608]; benzo[a]pyrene [PMID 27901495, 32234424]; bilirubin IXalpha [PMID 20196124]; bisphenol A [PMID 25181051, 28711546, 31675489]; bromobenzene [PMID 6740708, 16140629]; butanal [PMID 26079696]; cadmium atom [PMID 8687997, 21910133]; cadmium dichloride [PMID 23741332, 26472689]; carmustine [PMID 15980968, 19162187]; cisplatin [PMID 23300844, 27392435].
ALAD is affected by copper(II) sulfate [PMID 19549813]; cyclophosphamide [PMID 19162187]; cyclosporin A [PMID 20106945, 23830897, 25562108]; diethylstilbestrol [PMID 26865669, 36621641]; dimercaprol [PMID 15755317]; dorsomorphin [PMID 27188386]; estrogen [PMID 21233418]; estrone [PMID 26865669]; etoposide [PMID 19162187]; fulvestrant [PMID 26865669]; genistein [PMID 26865669]; glycidyl methacrylate [PMID 36641056]; hexestrol [PMID 26865669]; hydrogen peroxide [PMID 18951874, 20044591]; lead nitrate [PMID 2061546]; lead(0) [PMID 2748540, 15452883, 15950499, 16140629, 17366816, 19921347 and 8 more]; lipopolysaccharide [PMID 35811015]; melphalan [PMID 19162187]; mestranol [PMID 26865669]; methamidophos [PMID 8687997]; paracetamol [PMID 29067470]; perfluorononanoic acid [PMID 32588087]; pesticide [PMID 15922524]; progesterone [PMID 20660070]; raloxifene hydrochloride [PMID 26865669].
ALAD is affected by sodium arsenite [PMID 29301061, 34032870]; styrene [PMID 16140629]; tert-butyl hydroperoxide [PMID 15336504]; trichloroethene [PMID 6710543, 16140629]; trichostatin A [PMID 26272509, 27188386, 28542535]; valproic acid [PMID 22083351, 23179753, 24935251, 29154799, 29501571]; zinc dichloride [PMID 2061546].